Relations of Homo sapiens KLRK1-AS1 in Comparative Toxicogenomics Database, through Pathway Commons

KLRK1-AS1 is affected by dimethylarsinous acid [PMID 23487506]; methylarsonous acid [PMID 23487506].